Staphyloxanthin
KEGG compound C16148

[Properties]
* Formula: C51H78O8
* Exact mass: 818.5697
* Mol weight: 819.16

[Reactions]
* Glucosyl-4,4'-diaponeurosporenoate <=> Staphyloxanthin (R07656, EC 2.3.1.-)

[Pathways]
* Carotenoid biosynthesis (map00906)
* Metabolic pathways (map01100)
* Biosynthesis of secondary metabolites (map01110)

[Modules]
* Staphyloxanthin biosynthesis, bacteria, farnesyl-PP => staphyloxanthin (M01038)

[Classification]
* Lipids > PR  Prenol lipids > PR01 Isoprenoids > PR0106 C30 isoprenoids (triterpenes) > PR010601 Acyclic triterpenoids
* Secondary metabolites in pathway maps [br08011.html] > Biosynthetic pathways and modules of secondary metabolites

[Cross-references]
* CAS: 71869-01-7
* PubChem: 47205458
* ChEBI: 71690
* LIPIDMAPS: LMPR0106010043
* J-GLOBAL: J2.237.134G
